glycine C-acetyltransferase
Rhea reaction RHEA:20736

Enzyme classification: EC 2.3.1.29, glycine C-acetyltransferase
Equation: glycine + acetyl-CoA = (2S)-2-amino-3-oxobutanoate + CoA
Participants:
- glycine [glycine zwitterion]: CHEBI:57305; formula C2H5NO2, charge 0; SMILES [NH3+]CC(=O)[O-]
- acetyl-CoA [acetyl-CoA(4−)]: CHEBI:57288; formula C23H34N7O17P3S, charge -4; SMILES CC(=O)SCCNC(=O)CCNC(=O)[C@H](O)C(C)(C)COP(=O)([O-])OP(=O)([O-])OC[C@H]1O[C@@H](n2cnc3c(N)ncnc32)[C@H](O)[C@@H]1OP(=O)([O-])[O-]
- (2S)-2-amino-3-oxobutanoate [L-2-amino-3-oxobutanoic acid zwitterion]: CHEBI:78948; formula C4H7NO3, charge 0; SMILES CC(=O)[C@H]([NH3+])C(=O)[O-]
- CoA [coenzyme A(4−)]: CHEBI:57287; formula C21H32N7O16P3S, charge -4; SMILES CC(C)(COP(=O)([O-])OP(=O)([O-])OC[C@H]1O[C@@H](n2cnc3c(N)ncnc32)[C@H](O)[C@@H]1OP(=O)([O-])[O-])[C@@H](O)C(=O)NCCC(=O)NCCS
Reaction SMILES (left to right): [NH3+]CC(=O)[O-].CC(=O)SCCNC(=O)CCNC(=O)[C@H](O)C(C)(C)COP(=O)([O-])OP(=O)([O-])OC[C@H]1O[C@@H](N2C=NC3=C2N=CN=C3N)[C@H](O)[C@@H]1OP(=O)([O-])[O-]>>CC(=O)[C@H]([NH3+])C(=O)[O-].CC(C)(COP(=O)([O-])OP(=O)([O-])OC[C@H]1O[C@@H](N2C=NC3=C2N=CN=C3N)[C@H](O)[C@@H]1OP(=O)([O-])[O-])[C@@H](O)C(=O)NCCC(=O)NCCS
Status: approved, chemically balanced.
Gene Ontology function: GO:0008890 glycine C-acetyltransferase activity
Cross-references: EcoCyc AKBLIG-RXN; MetaCyc AKBLIG-RXN; KEGG R00371

Enzymes curated in Swiss-Prot (8 proteins, 8 organisms):
- Bos taurus (Bovine): GCAT, 2-amino-3-ketobutyrate coenzyme A ligase, mitochondrial (Q0P5L8; physiological direction right-to-left; experimental; PMID:8307963)
- Escherichia coli (strain K12): kbl, 2-amino-3-ketobutyrate coenzyme A ligase (P0AB77; experimental; PMID:2104756)
- Thermus thermophilus (strain ATCC 27634 / DSM 579 / HB8): TTHA1582, 8-amino-7-oxononanoate synthase/2-amino-3-ketobutyrate coenzyme A ligase (Q5SHZ8; experimental; PMID:18071260)
- Escherichia coli O157:H7: kbl, 2-amino-3-ketobutyrate coenzyme A ligase (P0AB78; by sequence model)
- Homo sapiens (Human): GCAT, 2-amino-3-ketobutyrate coenzyme A ligase, mitochondrial (O75600; physiological direction right-to-left; by similarity)
- Mus musculus (Mouse): Gcat, 2-amino-3-ketobutyrate coenzyme A ligase, mitochondrial (O88986; physiological direction right-to-left; by similarity)
- Salmonella typhimurium (strain LT2 / SGSC1412 / ATCC 700720): kbl, 2-amino-3-ketobutyrate coenzyme A ligase (P37419; by sequence model)
- Shigella flexneri: kbl, 2-amino-3-ketobutyrate coenzyme A ligase (P0AB79; by sequence model)

Literature: PMID:11318637
